5-Formiminotetrahydrofolate (cpd00502) in ModelSEED biochemistry

formula C20H22N8O6, charge -2, mass 470.0; SMILES *C(=O)CC[C@H](NC(=O)c1ccc(NC[C@H]2CNc3nc(N)[nH]c(=O)c3N2C=N)cc1)C(=O)[O-]; InChIKey YCWUVLPMLLBDCU-STQMWFEESA-L

Synonyms: 5-Formimidoyltetrahydrofolate; 5-formimidoyltetrahydrofolate; 5-formimidoyltetrahydrofolate dianion; 5-formimino-THF; CPD-671; N-[4-({[(6S)-2-amino-5-formimidoyl-4-oxo-3,4,5,6,7,8-hexahydropteridin-6-yl]methyl}amino)benzoyl]-L-glutamate; a 5-formiminotetrahydrofolate; an N5-formimido-THF

KEGG C00664; MetaCyc CPD-671; ChEBI 57456; BiGG 5forthf

Formed in:
- NH3 + 5-10-Methenyltetrahydrofolate => 2 H+ + 5-Formiminotetrahydrofolate (rxn01654, EC 4.3.1.4)
Consumed in:
- L-Glutamate + 5-Formiminotetrahydrofolate <=> Tetrahydrofolate + N-Formimino-L-glutamate (rxn01641, EC 2.1.2.5)
- Glycine + 5-Formiminotetrahydrofolate <=> Tetrahydrofolate + Formiminoglycine (rxn01968, EC 2.1.2.4)
- Glycine + 5-Formiminotetrahydrofolate <=> Formiminoglycine + THF-GLU-N (rxn41061, EC 2.1.2.4)
- L-Glutamate + 5-Formiminotetrahydrofolate <=> N-Formimino-L-glutamate + THF-GLU-N (rxn47589, EC 2.1.2.5)
- 2 H+ + 5-Formiminotetrahydrofolate <=> NH3 + 5-10-METHENYL-THF-GLU-N (rxn48027, EC 4.3.1.4)